Relations of Homo sapiens RBMX2 in Comparative Toxicogenomics Database, through Pathway Commons
This database curates links between chemicals and genes. Its gene-to-gene pairs are inferred by rule, often only because both genes are linked to the same chemical, so the cited papers may not show a direct effect.

RBMX2 is affected by CGP 52608 [PMID 28238834]; FR900359 [PMID 37730182]; aflatoxin B1 [PMID 27153756]; atrazine [PMID 22378314]; benzo[a]pyrene [PMID 27901495]; cadmium dichloride [PMID 21457566]; caffeine [PMID 35688186]; cisplatin [PMID 27594783]; cyclosporin A [PMID 25562108]; dicrotophos [PMID 28302478]; doxorubicin [PMID 29803840]; ethyl methanesulfonate [PMID 23649840]; methotrexate [PMID 24449571]; methyl methanesulfonate [PMID 23649840, 26011545]; methylparaben [PMID 31745603]; permethrin [PMID 37047231]; ribonucleotide; testosterone [PMID 33359661]; valproic acid [PMID 23179753, 25979313].
RBMX2 is in a complex with RORA.